C1x-C8x:*-*:C2y+C8y-C8y+C8y; C1y-C8y:O7x+*-*+C8y:C1a+C1z-C1a+C8y; C1z-C8y:C1a-*:C1b+C2y+C2y-C1b+C8y+C8y; C1z-C8y:C2y-*:C1y+C1z+N1y-C8y+C1z+N5x; C2y-C8y:C1z+*-*+C8y:C2y+N2x-C8y+N4y; N1y-N5x:Z-*:C1z+C2y-C8y+C8y; N2x-N4y:*-Z:C2y+C2y-C8y+C8y; N2x-N4y:*-Z:C2y+C2y-C8y+C8y; N4y-N5x:Z-*:C8y+C8y-C8y+C8y; O7x-O6a:C1y-*:C7x-C6a; Z-Z:N1y+N4y+*+*-*+*+N4y+N4y:*-*
KEGG reaction class RC03479 (atom-type changes at the reaction centre, the different atoms and the matched atoms)

## Substrate-product pairs
Cobalt-precorrin 4 / Cobalt-factor III

## Reactions
S-Adenosyl-L-methionine + Cobalt-factor III + Reduced acceptor <=> S-Adenosyl-L-homocysteine + Cobalt-precorrin 4 + Acceptor (R11580)

## Pathways
Porphyrin metabolism (rn00860)
Metabolic pathways (rn01100)
Biosynthesis of cofactors (rn01240)

## Orthologs
precorrin-3B C17-methyltransferase / cobalt-factor III methyltransferase [EC:2.1.1.131 2.1.1.272] (K05934)
cobalt-precorrin 5A hydrolase / cobalt-factor III methyltransferase / precorrin-3B C17-methyltransferase [EC:3.7.1.12 2.1.1.272 2.1.1.131] (K13541)
cobalt-factor III methyltransferase [EC:2.1.1.272] (K21479)
